RHEA:51752: 2-acylphloroglucinol 4-prenyltransferase

Enzyme classification: EC 2.5.1.136, 2-acylphloroglucinol 4-prenyltransferase
Equation: a 2-acylphloroglucinol + dimethylallyl diphosphate = a 2-acyl-4-prenylphloroglucinol + diphosphate
Left side:
- a 2-acylphloroglucinol [2-acylphloroglucinol(1−)]: CHEBI:134386; formula C7H4O4R, charge -1; SMILES *C(=O)c1c([O-])cc(O)cc1O
- dimethylallyl diphosphate [prenyl diphosphate(3−)]: CHEBI:57623; formula C5H9O7P2, charge -3; SMILES CC(C)=CCOP(=O)([O-])OP(=O)([O-])[O-]
Right side:
- a 2-acyl-4-prenylphloroglucinol [2-acyl-4-prenylphloroglucinol(1−)]: CHEBI:134371; formula C12H12O4R, charge -1; SMILES *C(=O)c1c(O)cc(O)c(CC=C(C)C)c1[O-]
- diphosphate [diphosphate(3−)]: CHEBI:33019; formula HO7P2, charge -3; SMILES O=P([O-])([O-])OP(=O)([O-])O
Reaction SMILES (left to right): *C(=O)C1=C(O)C=C(O)C=C1[O-].CC(C)=CCOP(=O)([O-])OP(=O)([O-])[O-]>>*C(=O)C1=C(O)C=C(O)C(CC=C(C)C)=C1[O-].O=P([O-])([O-])OP(=O)([O-])O
Status: approved, chemically balanced.
Cross-references: MetaCyc RXN-18443; KEGG R11609
General form of 4 reaction(s):
- phlorisovalerophenone + dimethylallyl diphosphate = 4-prenylphlorisovalerophenone + diphosphate (RHEA:51764)
- 2-methyl-1-(2,4,6-trihydroxyphenyl)butan-1-one + dimethylallyl diphosphate = 4-prenylphlormethylbutanophenone + diphosphate (RHEA:51768)
- phlorisobutanophenone + dimethylallyl diphosphate = 4-prenylphlorisobutanophenone + diphosphate (RHEA:51772)
- 2',4,4',6'-tetrahydroxychalcone + dimethylallyl diphosphate = desmethylxanthohumol + diphosphate (RHEA:51876)

Enzymes curated in Swiss-Prot (2 proteins, 1 organisms):
- Humulus lupulus (European hop): PT1L, 2-acylphloroglucinol 4-prenyltransferase (A0A0B5A051; experimental; PMID:25564559); 2-acylphloroglucinol 4-prenyltransferase, chloroplastic (E5RP65; experimental; PMID:22166201)

Literature: PMID:22166201, PMID:25564559
